Organism: Arabidopsis thaliana
Source: AGRIS AtRegNet

Targets (1):
- LAC17 (AT5G60020), laccase 17: direct, Taylor-Teeples et al. 2014, PMID 25533953

Regulon: AT1G68920 regulon
Regulator gene: basic helix-loop-helix (bHLH) DNA-binding superfamily protein
